orotate phosphoribosyltransferase
Rhea reaction RHEA:10380 (part 1 of 2)

Enzyme classification: EC 2.4.2.10, orotate phosphoribosyltransferase
Equation: orotidine 5'-phosphate + diphosphate = orotate + 5-phospho-alpha-D-ribose 1-diphosphate
Left side:
- orotidine 5'-phosphate [orotidine 5'-phosphate(3−)]: CHEBI:57538; formula C10H10N2O11P, charge -3; SMILES O=C([O-])c1cc(=O)[nH]c(=O)n1[C@@H]1O[C@H](COP(=O)([O-])[O-])[C@@H](O)[C@H]1O
- diphosphate [diphosphate(3−)]: CHEBI:33019; formula HO7P2, charge -3; SMILES O=P([O-])([O-])OP(=O)([O-])O
Right side:
- orotate: CHEBI:30839; formula C5H3N2O4, charge -1; SMILES O=C([O-])c1cc(=O)[nH]c(=O)[nH]1
- 5-phospho-alpha-D-ribose 1-diphosphate [5-O-phosphonato-α-D-ribofuranosyl diphosphate(5−)]: CHEBI:58017; formula C5H8O14P3, charge -5; SMILES O=P([O-])([O-])OC[C@H]1O[C@H](OP(=O)([O-])OP(=O)([O-])[O-])[C@H](O)[C@@H]1O
Reaction SMILES (left to right): O=C1C=C(C(=O)[O-])N([C@@H]2O[C@H](COP(=O)([O-])[O-])[C@@H](O)[C@H]2O)C(=O)N1.O=P([O-])([O-])OP(=O)([O-])O>>O=C1C=C(C(=O)[O-])NC(=O)N1.O=P([O-])([O-])OC[C@H]1O[C@H](OP(=O)([O-])OP(=O)([O-])[O-])[C@H](O)[C@@H]1O
Status: approved, chemically balanced.
Gene Ontology function: GO:0004588 orotate phosphoribosyltransferase activity
Cross-references: Reactome R-HSA-73567.6; EcoCyc OROPRIBTRANS-RXN; MetaCyc OROPRIBTRANS-RXN; KEGG R01870

Enzymes curated in Swiss-Prot (471 proteins, 466 organisms):
- Caenorhabditis elegans: umps-1, Uridine 5'-monophosphate synthase (G5EDZ2; experimental; PMID:19645718); R12E2.11, Orotate phosphoribosyltransferase (O61790; experimental; PMID:19645718)
- Homo sapiens (Human): UMPS, Uridine 5'-monophosphate synthase (P11172; physiological direction right-to-left; experimental; PMID:9042911)
- Thermus thermophilus (strain ATCC BAA-163 / DSM 7039 / HB27): pyrE, Orotate phosphoribosyltransferase (P61498; experimental; PMID:8787418)
- Acidithiobacillus ferrooxidans (strain ATCC 53993 / BNL-5-31) (Leptospirillum ferrooxidans (ATCC 53993)): pyrE, Orotate phosphoribosyltransferase (B5EQ26; by sequence model)
- Acinetobacter baumannii (strain AB0057): pyrE, Orotate phosphoribosyltransferase (B7ICE9; by sequence model)
- Acinetobacter baumannii (strain AB307-0294): pyrE, Orotate phosphoribosyltransferase (B7GV69; by sequence model)
- Acinetobacter baumannii (strain ACICU): pyrE, Orotate phosphoribosyltransferase (B2I1J9; by sequence model)
- Acinetobacter baumannii (strain ATCC 17978 / DSM 105126 / CIP 53.77 / LMG 1025 / NCDC KC755 / 5377): pyrE, Orotate phosphoribosyltransferase (A3M9Y5; by sequence model)
- Acinetobacter baylyi (strain ATCC 33305 / BD413 / ADP1): pyrE, Orotate phosphoribosyltransferase (Q6F6Z6; by sequence model)
- Actinobacillus pleuropneumoniae serotype 3 (strain JL03): pyrE, Orotate phosphoribosyltransferase (B0BT67; by sequence model)
- Actinobacillus pleuropneumoniae serotype 5b (strain L20): pyrE, Orotate phosphoribosyltransferase (A3MZ36; by sequence model)
- Actinobacillus pleuropneumoniae serotype 7 (strain AP76): pyrE, Orotate phosphoribosyltransferase (B3H0G3; by sequence model)
- Actinobacillus succinogenes (strain ATCC 55618 / DSM 22257 / CCUG 43843 / 130Z): pyrE, Orotate phosphoribosyltransferase (A6VLF2; by sequence model)
- Aeromonas salmonicida (strain A449): pyrE, Orotate phosphoribosyltransferase (A4SHC9; by sequence model)
- Aeropyrum pernix (strain ATCC 700893 / DSM 11879 / JCM 9820 / NBRC 100138 / K1): pyrE, Orotate phosphoribosyltransferase (Q9Y9D8; by sequence model)
- Agathobacter rectalis (strain ATCC 33656 / DSM 3377 / JCM 17463 / KCTC 5835 / VPI 0990) (Eubacterium rectale): pyrE, Orotate phosphoribosyltransferase (C4ZF78; by sequence model)
- Agrobacterium fabrum (strain C58 / ATCC 33970) (Agrobacterium tumefaciens (strain C58)): pyrE, Orotate phosphoribosyltransferase (Q8UI98; by sequence model)
- Aliivibrio fischeri (strain MJ11) (Vibrio fischeri): pyrE, Orotate phosphoribosyltransferase (B5FFE3; by sequence model)
- Alteromonas mediterranea (strain DSM 17117 / CIP 110805 / LMG 28347 / Deep ecotype): pyrE, Orotate phosphoribosyltransferase (B4S200; by sequence model)
- Aquifex aeolicus (strain VF5): pyrE, Orotate phosphoribosyltransferase (O67742; by sequence model)
- Arabidopsis thaliana (Mouse-ear cress): PYRE-F, Uridine 5'-monophosphate synthase (Q42586)
- Archaeoglobus fulgidus (strain ATCC 49558 / DSM 4304 / JCM 9628 / NBRC 100126 / VC-16): pyrE, Orotate phosphoribosyltransferase (O28533; by sequence model)
- Azotobacter vinelandii (strain DJ / ATCC BAA-1303): pyrE, Orotate phosphoribosyltransferase (C1DI51; by sequence model)
- Bacillus anthracis: pyrE, Orotate phosphoribosyltransferase (Q81WF6; by sequence model)
- Bacillus anthracis (strain A0248): pyrE, Orotate phosphoribosyltransferase (C3P652; by sequence model)
- Bacillus anthracis (strain CDC 684 / NRRL 3495): pyrE, Orotate phosphoribosyltransferase (C3L744; by sequence model)
- Bacillus caldolyticus: pyrE, Orotate phosphoribosyltransferase (P46534; by sequence model)
- Bacillus cereus (strain AH820): pyrE, Orotate phosphoribosyltransferase (B7JJW9; by sequence model)
- Bacillus cereus (strain ATCC 10987 / NRS 248): pyrE, Orotate phosphoribosyltransferase (Q732I7; by sequence model)
- Bacillus cereus (strain ATCC 14579 / DSM 31 / CCUG 7414 / JCM 2152 / NBRC 15305 / NCIMB 9373 / NCTC 2599 / NRRL B-3711): pyrE, Orotate phosphoribosyltransferase (Q819S7; by sequence model)
- Bacillus cereus (strain B4264): pyrE, Orotate phosphoribosyltransferase (B7H6L8; by sequence model)
- Bacillus cereus (strain G9842): pyrE, Orotate phosphoribosyltransferase (B7IUP2; by sequence model)
- Bacillus cytotoxicus (strain DSM 22905 / CIP 110041 / 391-98 / NVH 391-98): pyrE, Orotate phosphoribosyltransferase (A7GRK7; by sequence model)
- Bacillus licheniformis (strain ATCC 14580 / DSM 13 / JCM 2505 / CCUG 7422 / NBRC 12200 / NCIMB 9375 / NCTC 10341 / NRRL NRS-1264 / Gibson 46): pyrE, Orotate phosphoribosyltransferase (Q65JU3; by sequence model)
- Bacillus mycoides (strain KBAB4) (Bacillus weihenstephanensis): pyrE, Orotate phosphoribosyltransferase (A9VTC2; by sequence model)
- Bacillus pumilus (strain SAFR-032): pyrE, Orotate phosphoribosyltransferase (A8FD21; by sequence model)
- Bacillus subtilis (strain 168): pyrE, Orotate phosphoribosyltransferase (P25972; by sequence model)
- Bacillus thuringiensis subsp. konkukian (strain 97-27): pyrE, Orotate phosphoribosyltransferase (Q6HET2; by sequence model)
- Bacteroides fragilis (strain ATCC 25285 / DSM 2151 / CCUG 4856 / JCM 11019 / LMG 10263 / NCTC 9343 / Onslow / VPI 2553 / EN-2): pyrE, Orotate phosphoribosyltransferase (Q5LI12; by sequence model)
- Bacteroides fragilis (strain YCH46): pyrE, Orotate phosphoribosyltransferase (Q64Z17; by sequence model)
- Bacteroides thetaiotaomicron (strain ATCC 29148 / DSM 2079 / JCM 5827 / CCUG 10774 / NCTC 10582 / VPI-5482 / E50): pyrE, Orotate phosphoribosyltransferase (Q8A1D5; by sequence model)
- Bartonella bacilliformis (strain ATCC 35685 / KC583 / Herrer 020/F12,63): pyrE, Orotate phosphoribosyltransferase (A1US32; by sequence model)
- Bartonella henselae (strain ATCC 49882 / DSM 28221 / CCUG 30454 / Houston 1) (Rochalimaea henselae): pyrE, Orotate phosphoribosyltransferase (Q6G463; by sequence model)
- Bartonella quintana (strain Toulouse) (Rochalimaea quintana): pyrE, Orotate phosphoribosyltransferase (Q6G086; by sequence model)
- Bartonella tribocorum (strain DSM 28219 / CCUG 45778 / CIP 105476 / IBS 506): pyrE, Orotate phosphoribosyltransferase (A9IRL8; by sequence model)
- Bifidobacterium adolescentis (strain ATCC 15703 / DSM 20083 / NCTC 11814 / E194a): pyrE, Orotate phosphoribosyltransferase (A1A1G3; by sequence model)
- Bifidobacterium animalis subsp. lactis (strain AD011): pyrE, Orotate phosphoribosyltransferase (B8DUJ6; by sequence model)
- Bifidobacterium longum (strain DJO10A): pyrE, Orotate phosphoribosyltransferase (B3DS55; by sequence model)
- Bifidobacterium longum (strain NCC 2705): pyrE, Orotate phosphoribosyltransferase (Q8G661; by sequence model)
- Bifidobacterium longum subsp. infantis (strain ATCC 15697 / DSM 20088 / JCM 1222 / NCTC 11817 / S12): pyrE, Orotate phosphoribosyltransferase (B7GRU8; by sequence model)
- Bordetella avium (strain 197N): pyrE, Orotate phosphoribosyltransferase (Q2KU70; by sequence model)
- Bordetella bronchiseptica (strain ATCC BAA-588 / NCTC 13252 / RB50) (Alcaligenes bronchisepticus): pyrE, Orotate phosphoribosyltransferase (Q7WEU9; by sequence model)
- Bordetella parapertussis (strain 12822 / ATCC BAA-587 / NCTC 13253): pyrE, Orotate phosphoribosyltransferase (Q7W3H5; by sequence model)
- Bordetella pertussis (strain Tohama I / ATCC BAA-589 / NCTC 13251): pyrE, Orotate phosphoribosyltransferase (Q7VSN4; by sequence model)
- Bordetella petrii (strain ATCC BAA-461 / DSM 12804 / CCUG 43448 / CIP 107267 / Se-1111R): pyrE, Orotate phosphoribosyltransferase (A9I0G7; by sequence model)
- Bos taurus (Bovine): UMPS, Uridine 5'-monophosphate synthase (P31754; physiological direction right-to-left; by similarity)
- Bradyrhizobium diazoefficiens (strain JCM 10833 / BCRC 13528 / IAM 13628 / NBRC 14792 / USDA 110): pyrE, Orotate phosphoribosyltransferase (Q89BL4; by sequence model)
- Bradyrhizobium sp. (strain BTAi1 / ATCC BAA-1182): pyrE, Orotate phosphoribosyltransferase (A5EST0; by sequence model)
- Bradyrhizobium sp. (strain ORS 278): pyrE, Orotate phosphoribosyltransferase (A4YL97; by sequence model)
- Brucella abortus (strain 2308): pyrE, Orotate phosphoribosyltransferase (Q2YN10; by sequence model)
- Brucella abortus (strain S19): pyrE, Orotate phosphoribosyltransferase (B2SAD1; by sequence model)
- Brucella abortus biovar 1 (strain 9-941): pyrE, Orotate phosphoribosyltransferase (Q57E89; by sequence model)
- Brucella anthropi (strain ATCC 49188 / DSM 6882 / CCUG 24695 / JCM 21032 / LMG 3331 / NBRC 15819 / NCTC 12168 / Alc 37) (Ochrobactrum anthropi): pyrE, Orotate phosphoribosyltransferase (A6X294; by sequence model)
- Brucella canis (strain ATCC 23365 / NCTC 10854 / RM-666): pyrE, Orotate phosphoribosyltransferase (A9MA28; by sequence model)
- Brucella melitensis biotype 1 (strain ATCC 23456 / CCUG 17765 / NCTC 10094 / 16M): pyrE, Orotate phosphoribosyltransferase (P65910; by sequence model)
- Brucella melitensis biotype 2 (strain ATCC 23457): pyrE, Orotate phosphoribosyltransferase (C0RHZ5; by sequence model)
- Brucella ovis (strain ATCC 25840 / 63/290 / NCTC 10512): pyrE, Orotate phosphoribosyltransferase (A5VPJ0; by sequence model)
- Brucella suis (strain ATCC 23445 / NCTC 10510): pyrE, Orotate phosphoribosyltransferase (B0CKX9; by sequence model)
- Brucella suis biovar 1 (strain 1330): pyrE, Orotate phosphoribosyltransferase (P65911; by sequence model)
- Buchnera aphidicola subsp. Acyrthosiphon pisum (strain 5A): pyrE, Orotate phosphoribosyltransferase (B8D8C3; by sequence model)
- Buchnera aphidicola subsp. Acyrthosiphon pisum (strain APS) (Acyrthosiphon pisum symbiotic bacterium): pyrE, Orotate phosphoribosyltransferase (P57622; by sequence model)
- Buchnera aphidicola subsp. Acyrthosiphon pisum (strain Tuc7): pyrE, Orotate phosphoribosyltransferase (B8D880; by sequence model)
- Buchnera aphidicola subsp. Baizongia pistaciae (strain Bp): pyrE, Orotate phosphoribosyltransferase (P59575; by sequence model)
- Caldanaerobacter subterraneus subsp. tengcongensis (strain DSM 15242 / JCM 11007 / NBRC 100824 / MB4) (Thermoanaerobacter tengcongensis): pyrE, Orotate phosphoribosyltransferase (P58858; by sequence model)
- Caldicellulosiruptor bescii (strain ATCC BAA-1888 / DSM 6725 / KCTC 15123 / Z-1320) (Anaerocellum thermophilum): pyrE, Orotate phosphoribosyltransferase (B9MS28; by sequence model)
- Caldicellulosiruptor saccharolyticus (strain ATCC 43494 / DSM 8903 / Tp8T 6331): pyrE, Orotate phosphoribosyltransferase (A4XKT8; by sequence model)
- Campylobacter concisus (strain 13826): pyrE, Orotate phosphoribosyltransferase (A7ZGD3; by sequence model)
- Campylobacter curvus (strain 525.92): pyrE, Orotate phosphoribosyltransferase (A7H149; by sequence model)
- Campylobacter fetus subsp. fetus (strain 82-40): pyrE, Orotate phosphoribosyltransferase (A0RRR2; by sequence model)
- Campylobacter hominis (strain ATCC BAA-381 / DSM 21671 / CCUG 45161 / LMG 19568 / NCTC 13146 / CH001A): pyrE, Orotate phosphoribosyltransferase (A7HZX7; by sequence model)
- Campylobacter jejuni (strain RM1221): pyrE, Orotate phosphoribosyltransferase (Q5HWM9; by sequence model)
- Campylobacter jejuni subsp. doylei (strain ATCC BAA-1458 / RM4099 / 269.97): pyrE, Orotate phosphoribosyltransferase (A7H1T2; by sequence model)
- Campylobacter jejuni subsp. jejuni serotype O:2 (strain ATCC 700819 / NCTC 11168): pyrE, Orotate phosphoribosyltransferase (Q9PIR1; by sequence model)
- Campylobacter jejuni subsp. jejuni serotype O:23/36 (strain 81-176): pyrE, Orotate phosphoribosyltransferase (A1VXV5; by sequence model)
- Campylobacter jejuni subsp. jejuni serotype O:6 (strain 81116 / NCTC 11828): pyrE, Orotate phosphoribosyltransferase (A8FK23; by sequence model)
- Campylobacter lari (strain RM2100 / D67 / ATCC BAA-1060): pyrE, Orotate phosphoribosyltransferase (B9KE25; by sequence model)
- Carboxydothermus hydrogenoformans (strain ATCC BAA-161 / DSM 6008 / Z-2901): pyrE, Orotate phosphoribosyltransferase (Q3AC07; by sequence model)
- Caulobacter sp. (strain K31): pyrE, Orotate phosphoribosyltransferase (B0T3H5; by sequence model)
- Caulobacter vibrioides (strain ATCC 19089 / CIP 103742 / CB 15) (Caulobacter crescentus): pyrE, Orotate phosphoribosyltransferase (Q9A810; by sequence model)
- Caulobacter vibrioides (strain NA1000 / CB15N) (Caulobacter crescentus): pyrE, Orotate phosphoribosyltransferase (B8H621; by sequence model)
- Cellvibrio japonicus (strain Ueda107) (Pseudomonas fluorescens subsp. cellulosa): pyrE, Orotate phosphoribosyltransferase (B3PG74; by sequence model)
- Cenarchaeum symbiosum (strain A): pyrE, Orotate phosphoribosyltransferase (A0RY85; by sequence model)
- Cereibacter sphaeroides (strain ATCC 17023 / DSM 158 / JCM 6121 / CCUG 31486 / LMG 2827 / NBRC 12203 / NCIMB 8253 / ATH 2.4.1.) (Rhodobacter sphaeroides): pyrE, Orotate phosphoribosyltransferase (Q3J555; by sequence model)
- Cereibacter sphaeroides (strain ATCC 17025 / ATH 2.4.3) (Rhodobacter sphaeroides): pyrE, Orotate phosphoribosyltransferase (A4WPB6; by sequence model)
- Cereibacter sphaeroides (strain ATCC 17029 / ATH 2.4.9) (Rhodobacter sphaeroides): pyrE, Orotate phosphoribosyltransferase (A3PH80; by sequence model)
- Cereibacter sphaeroides (strain KD131 / KCTC 12085) (Rhodobacter sphaeroides): pyrE, Orotate phosphoribosyltransferase (B9KMA3; by sequence model)
- Chlamydia caviae (strain ATCC VR-813 / DSM 19441 / 03DC25 / GPIC) (Chlamydophila caviae): pyrE, Orotate phosphoribosyltransferase (Q824L3; by sequence model)
- Chlamydia felis (strain Fe/C-56) (Chlamydophila felis): pyrE, Orotate phosphoribosyltransferase (Q252Z2; by sequence model)
- Chlamydia pneumoniae (Chlamydophila pneumoniae): pyrE, Orotate phosphoribosyltransferase (Q9Z7U6; by sequence model)
- Chlorobaculum parvum (strain DSM 263 / NCIMB 8327) (Chlorobium vibrioforme subsp. thiosulfatophilum): pyrE, Orotate phosphoribosyltransferase (B3QLE2; by sequence model)
- Chlorobium phaeobacteroides (strain BS1): pyrE, Orotate phosphoribosyltransferase (B3EPT5; by sequence model)
- Chlorobium phaeobacteroides (strain DSM 266 / SMG 266 / 2430): pyrE, Orotate phosphoribosyltransferase (A1BJI2; by sequence model)
- Chlorobium phaeovibrioides (strain DSM 265 / 1930) (Prosthecochloris vibrioformis (strain DSM 265)): pyrE, Orotate phosphoribosyltransferase (A4SGU2; by sequence model)
- Chromobacterium violaceum (strain ATCC 12472 / DSM 30191 / JCM 1249 / CCUG 213 / NBRC 12614 / NCIMB 9131 / NCTC 9757 / MK): pyrE, Orotate phosphoribosyltransferase (Q7NQ92; by sequence model)
- Chromohalobacter israelensis (strain ATCC BAA-138 / DSM 3043 / CIP 106854 / NCIMB 13768 / 1H11) (Chromohalobacter salexigens): pyrE, Orotate phosphoribosyltransferase (Q1QSL0; by sequence model)
- Clostridioides difficile (strain 630) (Peptoclostridium difficile): pyrE, Orotate phosphoribosyltransferase (Q18CS5; by sequence model)
- Clostridium acetobutylicum (strain ATCC 824 / DSM 792 / JCM 1419 / IAM 19013 / LMG 5710 / NBRC 13948 / NRRL B-527 / VKM B-1787 / 2291 / W): pyrE, Orotate phosphoribosyltransferase (Q97N11; by sequence model)
- Clostridium beijerinckii (strain ATCC 51743 / NCIMB 8052) (Clostridium acetobutylicum): pyrE, Orotate phosphoribosyltransferase (A6LS60; by sequence model)
- Clostridium botulinum (strain 657 / Type Ba4): pyrE, Orotate phosphoribosyltransferase (C3KU81; by sequence model)
- Clostridium botulinum (strain ATCC 19397 / Type A): pyrE, Orotate phosphoribosyltransferase (A7FYI6; by sequence model)
- Clostridium botulinum (strain Alaska E43 / Type E3): pyrE, Orotate phosphoribosyltransferase (B2UW87; by sequence model)
- Clostridium botulinum (strain Eklund 17B / Type B): pyrE, Orotate phosphoribosyltransferase (B2TNF7; by sequence model)
- Clostridium botulinum (strain Hall / ATCC 3502 / NCTC 13319 / Type A): pyrE, Orotate phosphoribosyltransferase (A5I6W5; by sequence model)
- Clostridium botulinum (strain Kyoto / Type A2): pyrE, Orotate phosphoribosyltransferase (C1FLB0; by sequence model)
- Clostridium botulinum (strain Langeland / NCTC 10281 / Type F): pyrE, Orotate phosphoribosyltransferase (A7GIH6; by sequence model)
- Clostridium botulinum (strain Loch Maree / Type A3): pyrE, Orotate phosphoribosyltransferase (B1L1E1; by sequence model)
- Clostridium botulinum (strain Okra / Type B1): pyrE, Orotate phosphoribosyltransferase (B1INE1; by sequence model)
- Clostridium perfringens (strain 13 / Type A): pyrE, Orotate phosphoribosyltransferase (Q8XL65; by sequence model)
- Clostridium perfringens (strain ATCC 13124 / DSM 756 / JCM 1290 / NCIMB 6125 / NCTC 8237 / Type A): pyrE, Orotate phosphoribosyltransferase (Q0TRB3; by sequence model)
- Clostridium perfringens (strain SM101 / Type A): pyrE, Orotate phosphoribosyltransferase (Q0STN9; by sequence model)
- Clostridium tetani (strain Massachusetts / E88): pyrE, Orotate phosphoribosyltransferase (Q891J4; by sequence model)
- Coccidioides immitis (strain RS) (Valley fever fungus): URA5, Orotate phosphoribosyltransferase (Q1DNB0)
- Coccidioides posadasii (strain C735) (Valley fever fungus): URA5, Orotate phosphoribosyltransferase (O93849)
- Colletotrichum graminicola (Maize anthracnose fungus) (Glomerella graminicola): PYR1, Orotate phosphoribosyltransferase (P35788)
- Colwellia psychrerythraea (strain 34H / ATCC BAA-681) (Vibrio psychroerythus): pyrE, Orotate phosphoribosyltransferase (Q48AN2; by sequence model)
- Corynebacterium glutamicum (strain ATCC 13032 / DSM 20300 / JCM 1318 / BCRC 11384 / CCUG 27702 / LMG 3730 / NBRC 12168 / NCIMB 10025 / NRRL B-2784 / 534): pyrE, Orotate phosphoribosyltransferase (Q8NM11; by sequence model)
- Corynebacterium glutamicum (strain R): pyrE, Orotate phosphoribosyltransferase (A4QHG9; by sequence model)
- Coxiella burnetii (strain RSA 493 / Nine Mile phase I): pyrE, Orotate phosphoribosyltransferase (Q45918; by sequence model)
- Cronobacter sakazakii (strain ATCC BAA-894) (Enterobacter sakazakii): pyrE, Orotate phosphoribosyltransferase (A7MQA9; by sequence model)
- Cryptococcus deneoformans (strain B-3501A) (Cryptococcus neoformans var. neoformans serotype D): URA5, Orotate phosphoribosyltransferase (P0CQ41)
- Cryptococcus deneoformans (strain JEC21 / ATCC MYA-565) (Cryptococcus neoformans var. neoformans serotype D): URA5, Orotate phosphoribosyltransferase (P0CS95)
- Cryptococcus neoformans (strain H99 / ATCC 208821 / CBS 10515 / FGSC 9487) (Cryptococcus neoformans var. grubii serotype A): URA5, Orotate phosphoribosyltransferase (J9VQB3)
- Cupriavidus metallidurans (strain ATCC 43123 / DSM 2839 / NBRC 102507 / CH34) (Ralstonia metallidurans): pyrE, Orotate phosphoribosyltransferase (Q1LS40; by sequence model)
- Cupriavidus necator (strain ATCC 17699 / DSM 428 / KCTC 22496 / NCIMB 10442 / H16 / Stanier 337) (Ralstonia eutropha): pyrE, Orotate phosphoribosyltransferase (Q0KF45; by sequence model)
- Cutibacterium acnes (strain DSM 16379 / KPA171202) (Propionibacterium acnes): pyrE, Orotate phosphoribosyltransferase (Q6A910; by sequence model)
- Cytophaga hutchinsonii (strain ATCC 33406 / DSM 1761 / CIP 103989 / NBRC 15051 / NCIMB 9469 / D465): pyrE, Orotate phosphoribosyltransferase (Q11RP3; by sequence model)
- Deinococcus radiodurans (strain ATCC 13939 / DSM 20539 / JCM 16871 / CCUG 27074 / LMG 4051 / NBRC 15346 / NCIMB 9279 / VKM B-1422 / R1): pyrE, Orotate phosphoribosyltransferase (Q9RX68; by sequence model)
- Desulfatibacillum aliphaticivorans: pyrE, Orotate phosphoribosyltransferase (B8FNN4; by sequence model)
- Desulforamulus reducens (strain ATCC BAA-1160 / DSM 100696 / MI-1) (Desulfotomaculum reducens): pyrE, Orotate phosphoribosyltransferase (A4J563; by sequence model)
- Dichelobacter nodosus (strain VCS1703A): pyrE, Orotate phosphoribosyltransferase (A5EY64; by sequence model)
- Dictyostelium discoideum (Social amoeba): pyr56, Uridine 5'-monophosphate synthase (P09556; physiological direction right-to-left; curator inference; PMID:2835631)
- Dinoroseobacter shibae (strain DSM 16493 / NCIMB 14021 / DFL 12): pyrE, Orotate phosphoribosyltransferase (A8LRS7; by sequence model)
- Drosophila melanogaster (Fruit fly): r-l, Uridine 5'-monophosphate synthase (Q01637)
- Edwardsiella ictaluri (strain 93-146): pyrE, Orotate phosphoribosyltransferase (C5B9D0; by sequence model)
- Enterobacter sp. (strain 638): pyrE, Orotate phosphoribosyltransferase (A4W507; by sequence model)
- Enterococcus faecalis (strain ATCC 47077 / OG1RF): pyrE, Orotate phosphoribosyltransferase (F2MMN7; by sequence model)
- Enterococcus faecalis (strain ATCC 700802 / V583): pyrE, Orotate phosphoribosyltransferase (P0DH75; by sequence model)
- Erwinia tasmaniensis (strain DSM 17950 / CFBP 7177 / CIP 109463 / NCPPB 4357 / Et1/99): pyrE, Orotate phosphoribosyltransferase (B2VF77; by sequence model)
- Erythrobacter litoralis (strain HTCC2594): pyrE, Orotate phosphoribosyltransferase (Q2NCF5; by sequence model)
- Escherichia coli (strain 55989 / EAEC): pyrE, Orotate phosphoribosyltransferase (B7L766; by sequence model)
- Escherichia coli (strain ATCC 8739 / DSM 1576 / NBRC 3972 / NCIMB 8545 / WDCM 00012 / Crooks): pyrE, Orotate phosphoribosyltransferase (B1IYV8; by sequence model)
- Escherichia coli (strain K12 / DH10B): pyrE, Orotate phosphoribosyltransferase (B1X976; by sequence model)
- Escherichia coli (strain K12 / MC4100 / BW2952): pyrE, Orotate phosphoribosyltransferase (C4ZXN4; by sequence model)
- Escherichia coli (strain K12): pyrE, Orotate phosphoribosyltransferase (P0A7E3; by sequence model)
- Escherichia coli (strain SE11): pyrE, Orotate phosphoribosyltransferase (B6I3L9; by sequence model)
- Escherichia coli (strain SMS-3-5 / SECEC): pyrE, Orotate phosphoribosyltransferase (B1LK79; by sequence model)
- Escherichia coli O127:H6 (strain E2348/69 / EPEC): pyrE, Orotate phosphoribosyltransferase (B7UM49; by sequence model)
- Escherichia coli O139:H28 (strain E24377A / ETEC): pyrE, Orotate phosphoribosyltransferase (A7ZTJ3; by sequence model)
- Escherichia coli O157:H7: pyrE, Orotate phosphoribosyltransferase (Q8XD99; by sequence model)
- Escherichia coli O157:H7 (strain EC4115 / EHEC): pyrE, Orotate phosphoribosyltransferase (B5YWE0; by sequence model)
- Escherichia coli O17:K52:H18 (strain UMN026 / ExPEC): pyrE, Orotate phosphoribosyltransferase (B7NEU6; by sequence model)
- Escherichia coli O45:K1 (strain S88 / ExPEC): pyrE, Orotate phosphoribosyltransferase (B7MFK3; by sequence model)
- Escherichia coli O6:H1 (strain CFT073 / ATCC 700928 / UPEC): pyrE, Orotate phosphoribosyltransferase (P0A7E4; by sequence model)
- Escherichia coli O6:K15:H31 (strain 536 / UPEC): pyrE, Orotate phosphoribosyltransferase (Q0TBG7; by sequence model)
- Escherichia coli O7:K1 (strain IAI39 / ExPEC): pyrE, Orotate phosphoribosyltransferase (B7NQ04; by sequence model)
- Escherichia coli O8 (strain IAI1): pyrE, Orotate phosphoribosyltransferase (B7M4C7; by sequence model)
- Escherichia coli O81 (strain ED1a): pyrE, Orotate phosphoribosyltransferase (B7N1U3; by sequence model)
- Escherichia coli O9:H4 (strain HS): pyrE, Orotate phosphoribosyltransferase (A8A6A4; by sequence model)
- Escherichia fergusonii (strain ATCC 35469 / DSM 13698 / CCUG 18766 / IAM 14443 / JCM 21226 / LMG 7866 / NBRC 102419 / NCTC 12128 / CDC 0568-73): pyrE, Orotate phosphoribosyltransferase (B7LVK4; by sequence model)
- Fusobacterium nucleatum subsp. nucleatum (strain ATCC 25586 / DSM 15643 / BCRC 10681 / CIP 101130 / JCM 8532 / KCTC 2640 / LMG 13131 / VPI 4355): pyrE, Orotate phosphoribosyltransferase (P58856; by sequence model)
- Gillisella ampelina (strain ATCC BAA-846 / DSM 112012 / S4) (Agrobacterium vitis): pyrE, Orotate phosphoribosyltransferase (B9JQW1; by sequence model)
- Glaesserella parasuis serovar 5 (strain SH0165) (Haemophilus parasuis): pyrE, Orotate phosphoribosyltransferase (B8F557; by sequence model)
- Haemophilus ducreyi (strain 35000HP / ATCC 700724): pyrE, Orotate phosphoribosyltransferase (Q7VKV3; by sequence model)
- Haemophilus influenzae (strain 86-028NP): pyrE, Orotate phosphoribosyltransferase (Q4QNR7; by sequence model)
- Haemophilus influenzae (strain ATCC 51907 / DSM 11121 / KW20 / Rd): pyrE, Orotate phosphoribosyltransferase (P43855; by sequence model)
- Haemophilus influenzae (strain PittEE): pyrE, Orotate phosphoribosyltransferase (A5UAL7; by sequence model)
- Haemophilus influenzae (strain PittGG): pyrE, Orotate phosphoribosyltransferase (A5UG90; by sequence model)
- Hahella chejuensis (strain KCTC 2396): pyrE, Orotate phosphoribosyltransferase (Q2S8N8; by sequence model)
- Halalkalibacterium halodurans (strain ATCC BAA-125 / DSM 18197 / FERM 7344 / JCM 9153 / C-125) (Bacillus halodurans): pyrE, Orotate phosphoribosyltransferase (Q9K9W3; by sequence model)
- Halobacterium salinarum (strain ATCC 700922 / JCM 11081 / NRC-1) (Halobacterium halobium): pyrE, Orotate phosphoribosyltransferase (Q9HNG2; by sequence model)
- Haloferax volcanii (strain ATCC 29605 / DSM 3757 / JCM 8879 / NBRC 14742 / NCIMB 2012 / VKM B-1768 / DS2) (Halobacterium volcanii): pyrE2, Orotate phosphoribosyltransferase (D4GZW2; by sequence model)
- Haloquadratum walsbyi (strain DSM 16790 / HBSQ001): pyrE, Orotate phosphoribosyltransferase (Q18FD1; by sequence model)
- Halorhodospira halophila (strain DSM 244 / SL1) (Ectothiorhodospira halophila (strain DSM 244 / SL1)): pyrE, Orotate phosphoribosyltransferase (A1WZE3; by sequence model)
- Hamiltonella defensa subsp. Acyrthosiphon pisum (strain 5AT): pyrE, Orotate phosphoribosyltransferase (C4K3W9; by sequence model)
- Helicobacter acinonychis (strain Sheeba): pyrE, Orotate phosphoribosyltransferase (Q17Z49; by sequence model)
- Helicobacter pylori (strain ATCC 700392 / 26695) (Campylobacter pylori): pyrE, Orotate phosphoribosyltransferase (P56162; by sequence model)
- Helicobacter pylori (strain DSM 105292 / G27): pyrE, Orotate phosphoribosyltransferase (B5Z8Q2; by sequence model)
- Helicobacter pylori (strain HPAG1): pyrE, Orotate phosphoribosyltransferase (Q1CS04; by sequence model)
- Helicobacter pylori (strain J99 / ATCC 700824) (Campylobacter pylori J99): pyrE, Orotate phosphoribosyltransferase (Q9ZJX0; by sequence model)
- Helicobacter pylori (strain P12): pyrE, Orotate phosphoribosyltransferase (B6JN97; by sequence model)
- Helicobacter pylori (strain Shi470): pyrE, Orotate phosphoribosyltransferase (B2UV21; by sequence model)
- Heliobacterium modesticaldum (strain ATCC 51547 / Ice1): pyrE, Orotate phosphoribosyltransferase (B0TDZ8; by sequence model)
- Herminiimonas arsenicoxydans: pyrE, Orotate phosphoribosyltransferase (A4G1L0; by sequence model)
- Hyperthermus butylicus (strain DSM 5456 / JCM 9403 / PLM1-5): pyrE, Orotate phosphoribosyltransferase (A2BJ25; by sequence model)
- Hyphomonas neptunium (strain ATCC 15444): pyrE, Orotate phosphoribosyltransferase (Q0C3U2; by sequence model)
- Jannaschia sp. (strain CCS1): pyrE, Orotate phosphoribosyltransferase (Q28RK4; by sequence model)
- Janthinobacterium sp. (strain Marseille) (Minibacterium massiliensis): pyrE, Orotate phosphoribosyltransferase (A6SUD4; by sequence model)
- Klebsiella pneumoniae subsp. pneumoniae (strain ATCC 700721 / MGH 78578): pyrE, Orotate phosphoribosyltransferase (A6TFN4; by sequence model)
- Klebsiella variicola (strain 342) (Klebsiella pneumoniae): pyrE, Orotate phosphoribosyltransferase (B5XTG0; by sequence model)
- Kluyveromyces lactis (strain ATCC 8585 / CBS 2359 / DSM 70799 / NBRC 1267 / NRRL Y-1140 / WM37) (Yeast) (Candida sphaerica): URA5, Orotate phosphoribosyltransferase (O13474)
- Lachnoclostridium phytofermentans (strain ATCC 700394 / DSM 18823 / ISDg) (Clostridium phytofermentans): pyrE, Orotate phosphoribosyltransferase (A9KKR4; by sequence model)
- Lactiplantibacillus plantarum (strain ATCC BAA-793 / NCIMB 8826 / WCFS1) (Lactobacillus plantarum): pyrE, Orotate phosphoribosyltransferase (P77889; by sequence model)
- Lactobacillus johnsonii (strain CNCM I-12250 / La1 / NCC 533): pyrE, Orotate phosphoribosyltransferase (Q74J27; by sequence model)
- Lactococcus lactis subsp. cremoris (strain MG1363): pyrE, Orotate phosphoribosyltransferase (A2RLC0; by sequence model)
- Lactococcus lactis subsp. cremoris (strain SK11): pyrE, Orotate phosphoribosyltransferase (Q02ZC9; by sequence model)
- Lactococcus lactis subsp. lactis (strain IL1403) (Streptococcus lactis): pyrE, Orotate phosphoribosyltransferase (Q9CGM8; by sequence model)
- Laribacter hongkongensis (strain HLHK9): pyrE, Orotate phosphoribosyltransferase (C1D6F5; by sequence model)
- Legionella pneumophila (strain Corby): pyrE, Orotate phosphoribosyltransferase (A5IBA2; by sequence model)
- Legionella pneumophila (strain Lens): pyrE, Orotate phosphoribosyltransferase (Q5WX86; by sequence model)
- Legionella pneumophila (strain Paris): pyrE, Orotate phosphoribosyltransferase (Q5X5W4; by sequence model)
- Legionella pneumophila subsp. pneumophila (strain Philadelphia 1 / ATCC 33152 / DSM 7513): pyrE, Orotate phosphoribosyltransferase (Q5ZW83; by sequence model)
- Leptospira biflexa serovar Patoc (strain Patoc 1 / ATCC 23582 / Paris): pyrE, Orotate phosphoribosyltransferase (B0SL24; by sequence model)
- Leptospira biflexa serovar Patoc (strain Patoc 1 / Ames): pyrE, Orotate phosphoribosyltransferase (B0SCV6; by sequence model)
- Leptospira borgpetersenii serovar Hardjo-bovis (strain JB197): pyrE, Orotate phosphoribosyltransferase (Q04R73; by sequence model)
- Leptospira borgpetersenii serovar Hardjo-bovis (strain L550): pyrE, Orotate phosphoribosyltransferase (Q053K4; by sequence model)
- Levilactobacillus brevis (strain ATCC 367 / BCRC 12310 / CIP 105137 / JCM 1170 / LMG 11437 / NCIMB 947 / NCTC 947) (Lactobacillus brevis): pyrE, Orotate phosphoribosyltransferase (Q03NE4; by sequence model)
- Listeria innocua serovar 6a (strain ATCC BAA-680 / CLIP 11262): pyrE, Orotate phosphoribosyltransferase (Q92AH7; by sequence model)
- Listeria monocytogenes serotype 4b (strain F2365): pyrE, Orotate phosphoribosyltransferase (Q71YI5; by sequence model)
- Listeria monocytogenes serovar 1/2a (strain ATCC BAA-679 / EGD-e): pyrE, Orotate phosphoribosyltransferase (Q8Y668; by sequence model)
- Malacoplasma penetrans (strain HF-2) (Mycoplasma penetrans): pyrE, Orotate phosphoribosyltransferase (Q8EUY4; by sequence model)
- Mannheimia succiniciproducens (strain KCTC 0769BP / MBEL55E): pyrE, Orotate phosphoribosyltransferase (Q65W02; by sequence model)
- Maricaulis maris (strain MCS10) (Caulobacter maris): pyrE, Orotate phosphoribosyltransferase (Q0APC1; by sequence model)
- Maridesulfovibrio salexigens (strain ATCC 14822 / DSM 2638 / NCIMB 8403 / VKM B-1763) (Desulfovibrio salexigens): pyrE, Orotate phosphoribosyltransferase (C6BW21; by sequence model)
- Marinobacter nauticus (strain ATCC 700491 / DSM 11845 / VT8) (Marinobacter aquaeolei): pyrE, Orotate phosphoribosyltransferase (A1TY28; by sequence model)
- Marinomonas sp. (strain MWYL1): pyrE, Orotate phosphoribosyltransferase (A6VSX4; by sequence model)
- Mesorhizobium japonicum (strain LMG 29417 / CECT 9101 / MAFF 303099) (Mesorhizobium loti (strain MAFF 303099)): pyrE2, Orotate phosphoribosyltransferase 2 (Q985B1; by sequence model); pyrE1, Orotate phosphoribosyltransferase 1 (Q98AN7; by sequence model)
- Metarhizium anisopliae (Entomophthora anisopliae): URA5, Orotate phosphoribosyltransferase (O42767)
- Methanocaldococcus jannaschii (strain ATCC 43067 / DSM 2661 / JAL-1 / JCM 10045 / NBRC 100440) (Methanococcus jannaschii): pyrE, Orotate phosphoribosyltransferase (Q58509; by sequence model)
- Methanocella arvoryzae (strain DSM 22066 / NBRC 105507 / MRE50): pyrE, Orotate phosphoribosyltransferase (Q0W6Q2; by sequence model)
